Reaction catalysed:
- Hydrolysis of terminal non-reducing beta-D-fucose residues in beta-D-fucosides

Swiss-Prot proteins (1 in 1 organisms):
- Bifidobacterium breve: P94248

This is EC 3.2.1.38, beta-D-fucosidase.
Class: Hydrolases (EC 3.-.-.-) > Glycosylases (EC 3.2.-.-) > Glycosidases, i.e. enzymes hydrolyzing O- and S-glycosyl compounds (EC 3.2.1.-)
Comments:
- Enzymes from some sources also hydrolyze beta-D-galactosides and/or beta-D-glucosides and/or alpha-L-arabinosides.
- The activity of EC 3.2.1.37 is an associated activity found in some sources (e.g. liver).
